Slc16a1 (MGI:MGI:106013)
GO-CAM causal activity model. Organism: Mus musculus.

Other statements:
- Slc16a1 (located in mitochondrion) [high throughput direct assay: PMID 18614015]